Genetically and Phenotypically Distinct Pseudomonas aeruginosa Cystic Fibrosis Isolates Share a Core Proteomic Signature
Genetically and Phenotypically Distinct Pseudomonas aeruginosa Cystic Fibrosis Isolates Share a Core Proteomic Signature. Anahit Penesyan, et al. PLoS One. 2015;10(10):e0138527. PMC4592193, F10

Shading represents the percentage of expressed proteins within each metabolic category. Assignment to metabolic categories is based on analysis using Pathway Tools []. Full details of the Pathway Tools analysis are shown in and Figs, and the full list of express proteins for each strain is provided in .
